MNXR149372: secologanin synthase

Reaction: loganate (MNXM2252) + a reduced flavin (MNXM728238) + O2 (MNXM735438) = Secologanate (MNXM5297) + an oxidized flavin (MNXM729100) + 2 H2O (WATER)
Not balanced or not checked.
Compounds:
- loganate (MNXM2252; chebi:18052), C16H23O10, charge -1, SMILES C[C@@H]1[C@H]2[C@H](O[C@@H]3O[C@H](CO)[C@@H](O)[C@H](O)[C@H]3O)OC=C(C(=O)[O-])[C@H]2C[C@@H]1O
- a reduced flavin (MNXM728238; chebi:62787), C12H11N4O2*, charge 0, SMILES [*]N1C2=CC(C)=C(C)C=C2NC2=C1NC(=O)NC2=O
- O2 (MNXM735438; chebi:15379), O2, charge 0, SMILES O=O
- Secologanate (MNXM5297; chebi:9075), C16H22O10, charge 0, SMILES C=C[C@H]1[C@H](O[C@@H]2O[C@H](CO)[C@@H](O)[C@H](O)[C@H]2O)OC=C(C(=O)O)[C@H]1CC=O
- an oxidized flavin (MNXM729100; chebi:60531), C12H8N4O2*, charge -1, SMILES [*]N1C2=CC(C)=C(C)C=C2N=C2C(=O)[N-]C(=O)N=C21
- H2O (WATER; mnx:WATER), H2O, charge 0, SMILES [H]O[H]
EC numbers: 1.14.19.62 (secologanin synthase)

The same reaction in each source database:
- MetaCyc RXN-4522: loganate + a reduced [NADPH-hemoprotein reductase] + dioxygen => 2 H2O + secologanate + an oxidized [NADPH-hemoprotein reductase]
